Induction of DNA repair by EGFR signaling
Cellular Pathways in Response to Ionizing Radiation and Their Targetability for Tumor Radiosensitization. Patrick Maier, et al. Int J Mol Sci. 2016 Jan;17(1):102. PMC4730344, F4

Induction of DNA repair by EGFR signaling. Irradiation (symbolized by the sinuous arrows and the trefoil) results in ligand-independent dimerization of EGFR and autophosphorylation at the cytoplasmic domains, resulting, on the one hand, in activation of the classical RAS/RAF/MAPK pathway, which causes the expression of XRCC1 (X-ray repair cross-complementing group 1) and, thereby, the activation of the nucleotide excision repair. On the other hand, EGFR is internalized in complex with CAV1 and then released into the nucleus, where it functions as a transcription factor for genes required during G1/S progression and activates PRKDC (DNA-PKcs), which plays a pivotal role during NHEJ. AKT1 was also shown as an activator of PRKDC. During the G1 phase, Ku and 53BP1 bind to the DSB (double strand break as symbolized by a gab in the DNA) band activate ATM, which possesses a PI3K domain enabling phosphorylation and activation of AKT1. During the S and G2 phase, the MRN complex and BRCA1 inhibit Ku and 53BP1 and induce DNA repair by homologous recombination (HR). Arrows symbolize activation or translocation to the nucleus (described in the text); bar-headed lines symbolize inhibition. Targets for radiosensitization are in red. See text for details.

Automatic matches of the figure's words to Homo sapiens gene names (unchecked): EGFR, CAV1, BRCA1, AKT1, ATM, BRCA2, PRKDC, RAD51
